N-(30-hydroxytriacontanoyl)-sphing-4-enine (cpd37909) in ModelSEED biochemistry

formula C48H95NO4, charge 0; SMILES CCCCCCCCCCCCC/C=C/[C@@H](O)[C@H](CO)NC(=O)CCCCCCCCCCCCCCCCCCCCCCCCCCCCCO; InChIKey KSVODRGOBYCXKF-HFBOQBPWSA-N

Synonyms: N-(30-hydroxytriacontanoyl)-sphingosine; N-[(2S,3R,4E)-1,3-dihydroxyoctadec-4-en-2-yl]-30-hydroxytriacontanamide; N-omega-hydroxy C30:0 D-erythro-sphingosine; N-omega-hydroxytriacontanoyl D-erythro-sphingosine; N-omega-hydroxytriacontanoyl octadecasphin-4E-enine; N-omega-hydroxytriacontanoyl-D-erythro-sphingosine; N-omega-hydroxytriacontanoylsphingosine

MetaCyc CPD-22026; ChEBI 138664

Formed in:
- Sphingoid + 30-hydroxytriacontanoyl-CoA <=> CoA + H+ + N-(30-hydroxytriacontanoyl)-sphing-4-enine (rxn57263)
Consumed in:
- N-(30-hydroxytriacontanoyl)-sphing-4-enine + 1,2,3-tri-(9Z,12Z)-octadecadienoylglycerol <=> N-(30-(9Z,12Z-octadecadienoyloxy)-tricontanoyl)-sphing-4-enine + di-(9Z,12Z)-octadecadienoylglycerol (rxn53858)
- N-(30-hydroxytriacontanoyl)-sphing-4-enine + a (9Z,12Z)-octadecadienoyl-containing triacyl-sn-glycerol <=> N-(30-(9Z,12Z-octadecadienoyloxy)-tricontanoyl)-sphing-4-enine + Diacylglycerides (rxn55926)
- Triglyceride + N-(30-hydroxytriacontanoyl)-sphing-4-enine <=> N-(30-(9Z,12Z-octadecadienoyloxy)-tricontanoyl)-sphing-4-enine + Diacylglycerides (rxn58971)